TAS2R60: pathway-derived functional interactions
Reactome functional interaction network. Organism: Homo sapiens.

TAS2R60 is functionally linked, without direction, to [same complex, shared input] GNAI1, GNAI2, GNAI3, GNAT3, GNB1, GNG2.
TAS2R60 is inhibited by (-) [inhibition] GPSM1, GPSM3.